Pathway: L-asparagine biosynthesis
Organism: Bacillus anthracis (strain CDC 684 / NRRL 3495)

Class: Amino-acid biosynthesis

Sub-pathway: L-asparagine from L-aspartate (ammonia route)
Step 1 of 1: Aspartate--ammonia ligase, gene asnA (BAMEG_2785), UniProt C3L6U1, EC 6.3.1.1
  L-aspartate + NH4(+) + ATP = L-asparagine + AMP + diphosphate + H(+) [RHEA:11372]
  Location: Cytoplasm
  Evidence for the pathway: by sequence model
